# Extended synaptotagmins
Organism: Homo sapiens
Source: HGNC, mainclass

Members (3):
1. ESYT1, ESYT2, ESYT3